Inorganic pyrophosphatase 2, mitochondrial (gene PPA2, UniProt Q9H2U2, HMDBP05093, locus 4q25); also called PPase 2, Pyrophosphatase SID6-306, Pyrophosphate phospho-hydrolase 2

Organism: Homo sapiens
EC: 3.6.1.1
Location: Mitochondrion (Potential)
General function: Involved in magnesium ion binding
Domains: Pyrophosphatase (PF00719)

Reactions
Pyrophosphate + Water = Phosphate (experimental data)

Associated metabolites
Magnesium; Pyrophosphate; Phosphate; Water

Pathways
Oxidative phosphorylation (map00190)

Gene Ontology
Biological process: tRNA aminoacylation for protein translation; phosphate-containing compound metabolic process; diphosphate metabolic process
Cellular component: mitochondrial matrix
Component: cell part; intracellular part; cytoplasm
Function: inorganic diphosphatase activity; cation binding; metal ion binding; binding; catalytic activity; hydrolase activity; magnesium ion binding; hydrolase activity, acting on acid anhydrides; pyrophosphatase activity; ion binding; hydrolase activity, acting on acid anhydrides, in phosphorus-containing anhydrides
Molecular function: inorganic diphosphatase activity; magnesium ion binding
Process: metabolic process; phosphate metabolic process; phosphorus metabolic process; cellular metabolic process

References
PMID 14702039, PMID 15815621, PMID 15489334, PMID 19608861, PMID 18187866, PMID 11230166, PMID 12665801, PMID 11042152, PMID 15210126